Possible Homo sapiens genes, matched automatically to the figure's text: TLR2, TLR4, IL21R, FOXP3, APC, CND

Caption: The downregulation of Tnf, Il1a, and Il1b in M2c macrophages exhibited immune tolerance in autoimmune diseases. The KEGG disease pathway of (A) inflammatory bowel disease, (B) rheumatoid arthritis, (C) type I diabetes mellitus, and (D) AGE-RAGE signaling pathway in diabetic complications. (E) A Venn diagram generated by overlapping the four autoimmune disease pathways highlights Tnf, Il1a, and Il1b expression in all. The upregulated and downregulated DEGs in the pathway are respectively denoted by red and blue colors. The green boxes represent the annotated protein found in KEGG database library. The white boxes are the unidentified proteins in KEGG database sequences
Paper: Dexamethasone-Induced MerTK+/high M2c Macrophages Exhibit a Preference for Downregulated Gene Expression Profiles. Zhen-Tao Lee, et al. J Genomics. 2025;13(NA). PMC11980037, F5
Pathway figure: Downregulation of Tnf, Il1a, and Il1b in M2c macrophages exhibited immune tolerance in autoimmune diseases
